A glycan

Properties:
  Mass: 1258.2 (Asn)
  Composition: (Gal)1 (GlcNAc)3 (Man)3 (Asn)1

Name of this glycan: (Gal)1 (GlcNAc)3 (Man)3 (Asn)1
KEGG glycan G10796

Cross-references:
  CCSD
  :
  7022
  7443
  25745
  29586
  42688
  GlyTouCan:
  G69411IG
  JCGGDB:
  JCGG-STR029775
